Organism: Francisella philomiragia subsp. philomiragia (strain ATCC 25017 / CCUG 19701 / FSC 153 / O#319-036)

Sub-pathway: UMP from uracil
Step 1 of 1: Uracil phosphoribosyltransferase, gene upp (Fphi_0214), UniProt B0TYR5, EC 2.4.2.9
  UMP + diphosphate = 5-phospho-alpha-D-ribose 1-diphosphate + uracil [RHEA:13017]
  Cofactors: Mg(2+)
  Regulation: Allosterically activated by GTP.
  Function: Catalyzes the conversion of uracil and 5-phospho-alpha-D-ribose 1-diphosphate (PRPP) to UMP and diphosphate.
  Evidence for the pathway: by sequence model

Pathway: UMP biosynthesis via salvage pathway (pyrimidine metabolism) in Francisella philomiragia subsp. philomiragia (strain ATCC 25017 / CCUG 19701 / FSC 153 / O#319-036).
